ATF3 plays a vital role in breast cancer
Master Regulator Activating Transcription Factor 3 (ATF3) in Metabolic Homeostasis and Cancer. Hui-Chen Ku, et al. Front Endocrinol (Lausanne). 2020;11:556. PMC7457002, F5

ATF3 plays a vital role in breast cancer. ATF3 expression is increased by TGFβ. Furthermore, ATF3 upregulates the expression of some genes involved in tumor metastasis, including MMP13, fibronectin, TWIST1, Slug and Snail in the MCF10CA1a cells. Overexpression of miR-590-3p decreased cell proliferation and increased apoptosis via downregulation of the expression of ATF3 and Runx2 in MDA-MB231 cells. In addition, ATF-3 inhibits miR-590-3p expression to regulate miR-590/GOLPH3 pathway, and thus modulates proliferation of breast cancer cells. ATF3 was shown to be involved in radioresistance of breast cancer via PI3K/AKT signaling pathway. These observations show that ATF3 acts as an important regulator in breast cancer.

Automatic matches of the figure's words to Homo sapiens gene names (unchecked): MMP13, ATF3, GOLPH3
